A biochemical reaction

Equation:
[Reduced NADPH---hemoprotein reductase] + Fatty acid + Oxygen <=> alpha-Hydroxy fatty acid + [Oxidized NADPH---hemoprotein reductase] + H2O

Compounds:
- H2O (C00001, H2O)
- Oxygen (C00007, O2)
- Fatty acid (C00162, CHO2R)
- [Reduced NADPH---hemoprotein reductase] (C03024)
- [Oxidized NADPH---hemoprotein reductase] (C03161)
- alpha-Hydroxy fatty acid (C05102, C2H3O3R(CH2)n)

Pathways:
- Fatty acid degradation (map00071)

Name of this reaction: fatty acid,reduced-flaboprotein:oxygen oxidoreductase (RH-hydroxylating or -epoxidizing)
KEGG reaction R04121

Enzymes:
- unspecific monooxygenase (EC 1.14.14.1)

Orthologs:
- cytochrome P450 / NADPH-cytochrome P450 reductase (cypD_E, CYP102A, K14338)
